Data on one enzyme class from the literature (BRENDA)
Reaction: 5-nitroanthranilate + H2O = 5-nitrosalicylate + NH3

Natural substrates and products:
- 5-nitroanthranilate + H2O -> 5-nitrosalicylate + NH3; Bradyrhizobium sp. JS329 [Kalyoncu 2016]
- 5-nitroanthranilate + H2O -> 5-nitrosalicylate + NH3 (initial step in biodegradation of 5-nitroanthranilic acid as sole carbon, nitrogen and energy source); Bradyrhizobium sp. [Qu 2010]

Substrates and products:
- enzyme 5NAA-A is specific for 5-nitroanthranilate (5NAA) and cannot hydrolyze other tested derivatives, i.e. 4-nitroaniline, 4-amino-3-nitrobenzoic acid, and 2-bromo-5-nitrobenzoic acid, which are likewise poor inhibitors. The enzyme employs a nucleophilic aromatic substitution mechanism; Bradyrhizobium sp. JS329 [Kalyoncu 2016]
- mechanism of release of the nitro group, overview. The nitro group is spontaneously eliminated as nitrite concomitant with the formation of a lactone from the ring fission product of 5NSA dioxygenation; Bradyrhizobium sp. [Qu 2011]
- 5-nitroanthranilate + H2O -> 5-nitrosalicylate + NH3; Bradyrhizobium sp. [Qu 2010]

Cofactors:
- no added cofactors are required for the transformation; Bradyrhizobium sp. [Qu 2010]

Metals and ions:
- NaaA contains the sequence HEAWH (amino acid residues 108 to 112), which is similar to the zinc binding motif HEXXH; Bradyrhizobium sp. [Qu 2011]
- the enzyme is a metalloprotease family member, it can use several divalent transition metals for catalysis. The metal in 5NAA-A is labile but readily loaded in the presence of substrate. Adjacent to the 5NAA binding site is a triad of residues (His86-Glu196-Asn124) in a location equivalent to that of the corresponding M20 metalloprotease His2-Glu2-Asp metal binding motif. 5NAA-A requires metal ions for hydrolysis, and several transition metal ions are suitable. Fastest rates are observed in the presence of Mn2+, Fe2+ facilitates turnover but data cannot be fit to the Michaelis-Menten equation, like Cu2+, metal binding analysis, overview; Bradyrhizobium sp. JS329 [Kalyoncu 2016]
- Co2+ (activates); Bradyrhizobium sp. JS329 [Kalyoncu 2016]
- Mn2+ (activates); Bradyrhizobium sp. JS329 [Kalyoncu 2016]
- Mn2+ (best stimulating divalent cation); Bradyrhizobium sp. [Qu 2011]
- Zn2+ (activates); Bradyrhizobium sp. JS329 [Kalyoncu 2016]

Inhibitors (-):
- 4-nitroaniline, 4-amino-3-nitrobenzoic acid, and 2-bromo-5-nitrobenzoic acid are poor inhibitors; Bradyrhizobium sp. JS329 [Kalyoncu 2016]
- the activity of NaaA after inhibition is restored by the addition of divalent metal ions: e.g. Co2+ to 100%, Mn2+ to 85%, Zn2+ to 81%, Fe2+ to 67%, or Ni2+ to 39%, all at 0.667 mM; Bradyrhizobium sp. [Qu 2011]
- 2,2'-dipyridyl (inhibits 70% at 1 mM); Bradyrhizobium sp. [Qu 2011]
- EDTA (inhibits 99% at 1 mM); Bradyrhizobium sp. [Qu 2011]
- o-phenanthroline (inhibits 98% at 1 mM); Bradyrhizobium sp. [Qu 2011]

KM:
- Michaelis-Menten kinetics; Bradyrhizobium sp. JS329 [Kalyoncu 2016]
- 0.133 mM for 5-nitroanthranilate (pH and temperature not specified in the publication, enzyme in presence of Zn2+); Bradyrhizobium sp. JS329 [Kalyoncu 2016]
- 0.14 mM for 5-nitroanthranilate (pH and temperature not specified in the publication, enzyme in presence of Co2+); Bradyrhizobium sp. JS329 [Kalyoncu 2016]
- 0.354 mM for 5-nitroanthranilate (pH and temperature not specified in the publication, enzyme in presence of Mn2+); Bradyrhizobium sp. JS329 [Kalyoncu 2016]

kcat:
- 0.256 s-1 for 5-nitroanthranilate (pH and temperature not specified in the publication, enzyme in presence of Co2+); Bradyrhizobium sp. JS329 [Kalyoncu 2016]
- 0.302 s-1 for 5-nitroanthranilate (pH and temperature not specified in the publication, enzyme in presence of Zn2+); Bradyrhizobium sp. JS329 [Kalyoncu 2016]
- 0.605 s-1 for 5-nitroanthranilate (pH and temperature not specified in the publication, enzyme in presence of Mn2+); Bradyrhizobium sp. JS329 [Kalyoncu 2016]

kcat/KM:
- 1.71 mM-1 s-1 for 5-nitroanthranilate (pH and temperature not specified in the publication, enzyme in presence of Mn2+); Bradyrhizobium sp. JS329 [Kalyoncu 2016]
- 1.83 mM-1 s-1 for 5-nitroanthranilate (pH and temperature not specified in the publication, enzyme in presence of Co2+); Bradyrhizobium sp. JS329 [Kalyoncu 2016]
- 2.27 mM-1 s-1 for 5-nitroanthranilate (pH and temperature not specified in the publication, enzyme in presence of Zn2+); Bradyrhizobium sp. JS329 [Kalyoncu 2016]

Function:
- NaaA is a hydrolytic metalloenzyme with a narrow substrate spectrum; Bradyrhizobium sp. [Qu 2011]
- the enzyme employs a nucleophilic aromatic substitution mechanism. 5-Nitroanthranilate aminohydrolase performs a unique deamination reaction whereby the amino group, which is para to the nitro substituent, is hydrolyzed to form 5-nitrosalicylic acid, and the nitro group remains intact. 5NAA binds primarily within one catalytic lobe but is stabilized by a key residue, Tyr223 from an adjacent monomer, which provides parallel-displaced Pi-Pi stacking stabilization. Within the catalytic lobe, 5NAA is held in place by Arg373 and Arg289, which stabilize the carboxyl and nitro groups, respectively, and the side chain of Glu158, which is within hydrogen bonding distance of the amino substituent. Asp160 and the main chain of Trp372 also stabilize the aforementioned adjacent Tyr223. Two loops disordered in the apo structure are located in this region of the catalytic lobe. Substrate binding organizes these loops, primarily by interactions between Tyr288 and Arg98 and between Asp95 and Lys286; Bradyrhizobium sp. JS329 [Kalyoncu 2016]
- evolution (the enzyme is a metalloprotease family member); Bradyrhizobium sp. JS329 [Kalyoncu 2016]
- metabolism (Bradyrhizobium species strain JS329 metabolizes 5-nitroanthranilic acid (5NAA), a metabolite secreted by Streptomyces scabies, the bacterium responsible for potato scab, an agricultural disease of global economic importance. The first biodegradation enzyme is 5NAA-aminohydrolase (5NAA-A), a metalloprotease family member that converts 5NAA to 5-nitrosalicylic acid); Bradyrhizobium sp. JS329 [Kalyoncu 2016]
- metabolism (the enzyme catalyzes the initial step in 5-nitroanthranilic acid degradation, a hydrolytic deamination to form 5-nitrosalicylic acid, followed by ring fission catalyzed by 5NSA dioxygenase, biodegradation mechanism and pathway overview); Bradyrhizobium sp. [Qu 2011]

Variants:
- D88A (site-directed mutagenesis, inactive mutant); Bradyrhizobium sp. JS329 [Kalyoncu 2016]
- D88N (site-directed mutagenesis, inactive mutant); Bradyrhizobium sp. JS329 [Kalyoncu 2016]
- E158A (site-directed mutagenesis, inactive mutant); Bradyrhizobium sp. JS329 [Kalyoncu 2016]
- E196A (site-directed mutagenesis, inactive mutant); Bradyrhizobium sp. JS329 [Kalyoncu 2016]
- H86A (site-directed mutagenesis, inactive mutant); Bradyrhizobium sp. JS329 [Kalyoncu 2016]
- N124A (site-directed mutagenesis, inactive mutant); Bradyrhizobium sp. JS329 [Kalyoncu 2016]
- R289A (site-directed mutagenesis, inactive mutant); Bradyrhizobium sp. JS329 [Kalyoncu 2016]
- R373A (site-directed mutagenesis, inactive mutant); Bradyrhizobium sp. JS329 [Kalyoncu 2016]
- Y223A (site-directed mutagenesis, inactive mutant); Bradyrhizobium sp. JS329 [Kalyoncu 2016]
- Y223F (site-directed mutagenesis, inactive mutant); Bradyrhizobium sp. JS329 [Kalyoncu 2016]

Subunits:
- octamer; Bradyrhizobium sp. JS329 [Kalyoncu 2016]

pH optimum:
- 7.2; Bradyrhizobium sp. [Qu 2011]

Temperature optimum:
- 42-45 °C; Bradyrhizobium sp. [Qu 2011]

Crystal structure:
- selenomethionine-labeled apo 5NAA-A, substrate-bound 5NAA-A, product- and Mn2+-bound 5NAA-A, and the Meisenheimer complex intermediate with Zn2+ bound to the 5NAA-AR289A mutant, sitting drop method, room temperature, X-ray diffraction structure determination and analysis. 9.4 mg/ml SeMet apo 5NAA-A protein in 50 mM bicine, pH 7.0, and 150 mM NaCl crystallizes from 1.07 M NaH2PO4, and 0.83 M K2HPO4. 7 mg/ml wild-type 5NAA-A protein in 50 mM bicine, pH 7.0, 150 mM NaCl, and 5NAA (0.22 mM) crystallizes from 1.27 M NaH2PO4, and 0.63 M K2HPO4. 5NAA-A-Mn2+ complex from 5.8 mg/ml protein in 50 mM bicine, pH 7.0, 150 mM NaCl, 16 mM MnCl2, and 0.16 mM 5NSA crystallizes from 0.1 M sodium cacodylate pH 6.5, and 0.75 M trisodium citrate. 5.8 mg/ml mutant 5NAA-AR289A protein in 50 mM bicine, pH 7.0, 150 mM NaCl, 12 mM Zn(OAc)2, and 0.22 mM 5NAA crystallizes from 0.1 M sodium cacodylate, pH 6.5, and 0.65 M trisodium citrate; Bradyrhizobium sp. JS329 [Kalyoncu 2016]

Cloning:
- expression in Escherichia coli; Bradyrhizobium sp. [Qu 2010]
- gene naaA, DNA and amino acid sequence determination and analysis, expression of His-tagged enzyme in Escherichia coli strain Rosetta 2/pJS803 and in strain EPI300(pJS800); Bradyrhizobium sp. [Qu 2011]
- gene naaA, sequence comparisons and phylogenetic analysis, recombinant expression of His-tagged wild-type and mutant enzymes in Escherichia coli strain Rosetta 2(DE3); Bradyrhizobium sp. JS329 [Kalyoncu 2016]

Purification:
- recombinant His-tagged enzyme from Escherichia coli strain Rosetta 2/pJS803 by nickel affinity chromatography; Bradyrhizobium sp. [Qu 2011]
- recombinant His-tagged wild-type and mutant enzymes from Escherichia coli strain Rosetta 2(DE3) by nickel affinity chromatography, ultrafiltration, and gel filtration; Bradyrhizobium sp. JS329 [Kalyoncu 2016]

Enzyme: EC 3.5.99.8: 5-nitroanthranilic acid aminohydrolase.
Class: Hydrolases > Acting on carbon-nitrogen bonds, other than peptide bonds > In other compounds
Synonyms: 5NAA aminohydrolase, 5NAA deaminase, NAAA
MetaCyc pathways: 5-nitroanthranilate degradation
Protein:
- naaA (D3WZ85); Bradyrhizobium sp., Bradyrhizobium sp. JS329 [Qu 2010, Kalyoncu 2016]
- naaA (D3WZ85) (gene naaA); Bradyrhizobium sp. [Qu 2011]
Names used:
- 5NAA aminohydrolase; Bradyrhizobium sp. [Qu 2011]
- 5NAA deaminase; Bradyrhizobium sp., Bradyrhizobium sp. JS329 [Qu 2010, Qu 2011, Kalyoncu 2016]
- 5NAA-A; Bradyrhizobium sp. JS329 [Kalyoncu 2016]
- 5NAA-aminohydrolase; Bradyrhizobium sp. JS329 [Kalyoncu 2016]
- NAAA; Bradyrhizobium sp., Bradyrhizobium sp. JS329 [Qu 2010, Qu 2011, Kalyoncu 2016]

References:
[Qu 2010] Qu, Y.; Spain, J.C. Biodegradation of 5-nitroanthranilic acid by Bradyrhizobium sp. strain JS329 (2010), Appl. Environ. Microbiol., 76, 1417-1422.
[Qu 2011] Qu, Y.; Spain, J.C. Molecular and biochemical characterization of the 5-nitroanthranilic acid degradation pathway in Bradyrhizobium sp. strain JS329 (2011), J. Bacteriol., 193, 3057-3063.
[Kalyoncu 2016] Kalyoncu, S.; Heaner, D.P.; Kurt, Z.; Bethel, C.M.; Ukachukwu, C.U.; Chakravarthy, S.; Spain, J.C.; Lieberman, R.L. Enzymatic hydrolysis by transition-metal-dependent nucleophilic aromatic substitution (2016), Nat. Chem. Biol., 12, 1031-1036 .